# MetR regulon

Organism: Proteus mirabilis HI4320
Source: RegPrecise 3
Regulator type: Transcription factor
Regulation mode: repressor (activator)
Size: 9 genes in 9 operons
Method: comparative genomics reconstruction; positions are relative to the first gene's start codon

Regulated operons:
Operon metF
  Sites: ATGAAATTTTCTCTT at -185 (score 4.3); TTGAATTATCCTCAT at -163 (score 4.1); ATGAGCTTTTATCAC at 0 (score 3.9)
  metF (PMI2932): 5,10-methylenetetrahydrofolate reductase (EC 1.5.1.20)
Operon hmp
  Site: CTGAATATTTTTCAG at -23 (score 4.5)
  hmp (PMI1868): Flavohemoprotein (Hemoglobin-like protein) (Flavohemoglobin) (Nitric oxide dioxygenase) (EC 1.14.12.17)
Operon luxS
  Site: ATGAGAGAATTTCAT at -281 (score 4.9)
  luxS (PMI0379): S-ribosylhomocysteine lyase (EC 4.4.1.21) / Autoinducer-2 production protein LuxS
Operon metR
  Sites: GCGCAAATTTTTCAT at -35 (score 4); CTGAAGGTTTCTCAT at -13 (score 4.6)
  metR (PMI3528): Homocysteine-responsive transcriptional regulator of methionine metabolism, LysR family
Operon metQ2
  Site: TTGAATTATTTTTAT at -184 (score 3.7)
  metQ2 (PMI1247): Methionine ABC transporter substrate-binding protein
Operon metQ2
  Site: ATGAAAATATTTCAT at -208 (score 5.1)
  metQ2 (PMI3020): Methionine ABC transporter substrate-binding protein
Operon metH
  Sites: CTGTATATTTTTCAA at -191 (score 3.7); GTGAAAATCTCTCAT at -129 (score 5)
  metH (PMI2758): 5-methyltetrahydrofolate--homocysteine methyltransferase (EC 2.1.1.13)
Operon metA
  Site: ATGAATATTCTTCAT at -102 (score 4.8)
  metA (PMI2765): Homoserine O-succinyltransferase (EC 2.3.1.46)
Operon metE
  Sites: ATGAGAAACCTTCAG at -109 (score 4.6); ATGAAAAATTTGCGC at -87 (score 4)
  metE (PMI3529): 5-methyltetrahydropteroyltriglutamate--homocysteine methyltransferase (EC 2.1.1.14)

Biological process: Methionine biosynthesis
Effector: Homocysteine
Regulator family: LysR
Regulator locus tag: PMI3528
Regulog: MetR - Enterobacteriales
